Exocytosis of Dense granule
Signed pathway graph from Reactome. Organism: Homo sapiens.
Genes (2): CD63, LAMP2

- ADP activates or gives rise to (+) ADP
- ATP activates or gives rise to (+) ATP
- CD63 activates or gives rise to (+) CD63
- Ca2+ activates or gives rise to (+) Ca2+
- GDP activates or gives rise to (+) GDP
- GTP activates or gives rise to (+) GTP
- LAMP2 activates or gives rise to (+) LAMP2
- Mg2+ activates or gives rise to (+) Mg2+
- PPi activates or gives rise to (+) PPi
- Serotonin activates or gives rise to (+) Serotonin
- phosphate activates or gives rise to (+) phosphate